Establishment of HeLa Cell Mutants Deficient in Sphingolipid-Related Genes Using TALENs
Establishment of HeLa Cell Mutants Deficient in Sphingolipid-Related Genes Using TALENs. Toshiyuki Yamaji, et al. PLoS One. 2014;9(2):e88124. PMC3912166, F1

The biosynthetic pathway of sphingolipids relevant to this study is shown. Underlining indicates enzymes for sphingolipid biosynthesis. Pink-shaded boxes indicate the products of genes that were targeted by TALENs in this study. Red-lined boxes indicate the toxins used in this study. Cer, ceramide; SM, sphingomyelin; GlcCer, glucosylceramide; LacCer, lactosylceramide; Gb3, globotriaosylceramide; GalCer, galactosylceramide; Gb2, galabiosylceramide (Galα1-4GalCer); SMS, sphingomyelin synthase; UGCG; UDP-glucose: ceramide glucosyltransferase, B4GalT5, β-1,4-galactosyltransferase 5; B4GalT6, β-1,4-galactosyltransferase 6; FAPP2, four-phosphate adaptor protein 2.

Text mining of the figure suggests these Homo sapiens genes: UGCG, B4GALT5, B4GALT6, A4GALT, ST3GAL5
